Organism: Homo sapiens
Source: DisGeNet, disease

Members (15):
1. ATM, ERBB3, ERCC2, FANCC, FGFR3, HRAS, KDM6A, MDM4, MTOR, NOTCH1, NOTCH2, RB1, STAG2, TBL1XR1, TSC1

Category: Neoplasm of uncertain or unknown behavior of bladder